MNXR183266: reaction in the MetaNetX namespace

Reaction: UDP + (Glc)1(Ser)1 = UDP-alpha-D-glucose + Protein serine
Not balanced or not checked.
Compounds:
- UDP (MNXM1102128; chebi:58223), C9H11N2O12P2, charge -3, SMILES O=C1C=CN([C@@H]2O[C@H](COP(=O)([O-])OP(=O)([O-])[O-])[C@@H](O)[C@H]2O)C(=O)N1
- (Glc)1(Ser)1 (MNXM174045; seedM:cpd21737)
- UDP-alpha-D-glucose (MNXM1364019; chebi:58885), C15H22N2O17P2, charge -2, SMILES O=C1C=CN([C@@H]2O[C@H](COP(=O)([O-])OP(=O)([O-])O[C@H]3O[C@H](CO)[C@@H](O)[C@H](O)[C@H]3O)[C@@H](O)[C@H]2O)C(=O)N1
- Protein serine (MNXM728743; seedM:cpd12044), C4H6N2O3*2, charge 0, SMILES [*]NC(=O)[C@H](CO)NC([*])=O

The same reaction in each source database:
- ModelSEED rxn39946: UDP-glucose + Protein serine = UDP + (Glc)1(Ser)1
